Organism: Homo sapiens
Source: DisGeNet, disease

Members (3):
L1CAM, SOD1, TTC19

Category: Gait, Hemiplegic